Automatic matches of the figure's words to Homo sapiens gene names (unchecked): VEGFA, VEGFB, VEGFC, VEGFD, PGF, KDR, SCARB1, GPER1, HSD11B1, ALB, APOA1, APOA2, APOE, CLU, LOX, DOCK4, AKT1, RAC1, RAC2, RAC3, RHOG

Caption: Dichotomous role of endothelial SR-BI as a transporter of both HDL and LDL. a Circulating HDL binds to SR-BI on the luminal surface of endothelial cells, and HDL-SR-BI complex is transported via a vesicular trafficking pathway. VEGF-VEGFR2 signaling promotes HDL transport by upregulating plasma membrane SR-BI. HDL is then released in the interstitial space, where it is further delivered to the lymphatic system through lymphatic endothelial cells in an SR-BI-dependent manner, as a critical step of the reverse cholesterol transport. b SR-BI facilitates internalization of LDL in a dynamin-dependent manner. LDL binding to SR-BI recruits DOCK4 to the C-terminal cytoplasmic domain of the receptor, which in turn promotes LDL internalization by Rac activation. Estrogen binding to GPER negatively regulates LDL transcytosis through downregulation of SR-BI. LDL-SR-BI complex is transported across endothelium to be released in the sub-intimal space, where it is engulfed by macrophages to contribute to atherogenesis
Paper: Novel Functions of Endothelial Scavenger Receptor Class B Type I. Liming Yu, et al. Curr Atheroscler Rep. ;23(2):6-6. PMC8918055, F1
Pathway figure: Novel Functions of Endothelial Scavenger Receptor Class B Type I
